decamethrin
Anopheles hyrcanus, Comparative Toxicogenomics Database, MeSH C017180

Effects on cell and tissue processes:
- [butyl phosphorotrithioate results in increased response to pyrethroid] which results in increased susceptibility to decamethrin, in Body Regions (PMID 28743278)
- [Piperonyl Butoxide results in increased response to pyrethroid] which results in increased susceptibility to decamethrin, in Body Regions (PMID 28743278)
